Source: MetaCyc pathway diagram

Processes:
1. met + SAM => SAH + S-methyl-L-methionine
   catalysed by: methionine S-methyltransferase / selenomethionine Se-methyltransferase; methionine S-methyltransferase
2. S-methyl-L-methionine + H+ + a 2-oxo carboxylate => CO2 + 3-dimethylsulfoniopropionaldehyde + a proteinogenic amino acid
3. H2O + NAD+ + 3-dimethylsulfoniopropionaldehyde => DMSP + 2 H+ + NADH
   catalysed by: dimethylsulfoniopropionate dehydrogenase [chloroplast stroma] (inhibited by 3-dimethylsulfoniopropionaldehyde [chloroplast stroma], 1-propanal [chloroplast stroma], 4-aminobutanal [chloroplast stroma])

Pathway name: dimethylsulfoniopropanoate biosynthesis I (Wollastonia)

Identifier: PWY-6054
